MIBiG BGC0000121: Pestheic Acid, RES-1214-2

Organism: Pestalotiopsis fici (NCBI taxon 393283)
Biosynthetic class: PKS, Type I (ketide length 8)
Locus: KC145148.1, positions 4104-40346
Annotation: completeness unknown, quality questionable.

Compounds
- Pestheic Acid: class Aromatic polyketide; SMILES CC1=CC(=C(C(=C1)O)C(=O)O)C(=O)C2=C(C(=C(C=C2C(=O)OC)OC)Cl)O; bioactivity: regulatory, cytotoxic; structure evidence: Experimental values match with authentic standard [doi:10.1002/cbic.201300626]
- RES-1214-2: C17H15ClO8, 382.0455 Da; class Aromatic polyketide; SMILES CC1=CC(=C(C(=C1)OC2=C(C(=C(C=C2C(=O)OC)OC)Cl)O)C(=O)O)O; bioactivity: inhibitor; structure evidence: Experimental values match with authentic standard [doi:10.1002/cbic.201300626]; database ids npatlas:NPA011068

Genes, in cluster order
- ptaA (AGO59040.1): non-reducing polyketide synthase. predicted role: biosynthetic; domain order SAT - PKS_KS(Iterative-KS) - PKS_AT - PT - ACP
- ptaB (AGO59041.1): Metallo-β-lactamase. predicted role: biosynthetic, additional
- ptaC (AGO59043.1): Anthrone oxygenase
- ptaD (AGO59044.1): EthD-containing decarboxylase
- ptaE (AGO59042.1): Dihydrogeodin oxidase
- ptaF (AGO59035.1): Oxidoreductase
- ptaG (AGO59045.1): Hypothetical protein
- ptaH (AGO59036.1): Methyltransferase
- ptaR1 (AGO59050.1): Hypothetical protein. predicted role: biosynthetic, additional
- ptaR2 (AGO59037.1): Hypothetical protein
- ptaI (AGO59038.1): Methyltransferase
- ptaJ (AGO59039.1): Baeyer-Villiger oxidase
- ptaK (AGO59052.1): Dihydrogeodin oxidase
- ptaL (AGO59047.1): Hypothetical protein. predicted role: biosynthetic, additional; domains Pyr_redox_2
- ptaR3 (AGO59048.1): Hypothetical protein
- ptaM (AGO59046.1): Halogenase. predicted role: biosynthetic, additional; domains Trp_halogenase

References: PMID 24302702, doi:10.1002/cbic.201300626, doi:10.1515/znb-2001-0813, doi:10.4238/2013.october.1.1, doi:10.7164/antibiotics.48.1401